# melibiose permease
KEGG ortholog K11104
Symbol: melB

Functional classification:
* KEGG Orthology (KO) > Brite Hierarchies > Protein families: signaling and cellular processes > Transporters
* Transporters > Other transporters > Electrochemical potential-driven transporters

Genes in model organisms:
* Escherichia coli K-12 MG1655: melB

Cross-references:
* COG: COG2211
* TC: 2.A.2.1

References:
* Ganea C and Fendler K. Bacterial transporters: charge translocation and mechanism. Biochim Biophys Acta 1787:706-13 (2009) doi:10.1016/j.bbabio.2009.02.002
